Reaction: ATP + beta-D-Arabinofuranose <-> ADP + D-Arabinose 5-phosphate (SABIO-RK)

Saccharomyces cerevisiae: hexokinase (EC 2.7.1.1), HXK2 (P04807). Source: Substrate synergism and the kinetic mechanism of yeast hexokinase (PMID 7041974).
  - beta-D-Arabinofuranose + ATP => ADP + D-Arabinose 5-phosphate; cofactor Mg2+; rate law Random Bi Bi; pH 8, 25 °C; Vmax/Km(ATP) 0.0057, Km(beta-D-Arabinofuranose) 0.0096 M, Vmax 0.21, Km(ATP) 0.0023 ± 0.0004 M, specific enz. activity 2.217e-06 to 5.55e-06 katal l^-1